Organism: Natranaerobius thermophilus (strain ATCC BAA-1301 / DSM 18059 / JW/NM-WN-LF)

Sub-pathway: acetyl-CoA from acetate
Step 1 of 2: Acetate kinase, gene ackA (Nther_2303), UniProt B2A8I5, EC 2.7.2.1
  acetate + ATP = acetyl phosphate + ADP [RHEA:11352]
  Cofactors: Mg(2+), Mn(2+)
  Location: Cytoplasm
  Evidence for the pathway: by sequence model

Pathway: acetyl-CoA biosynthesis (metabolic intermediate biosynthesis) in Natranaerobius thermophilus (strain ATCC BAA-1301 / DSM 18059 / JW/NM-WN-LF).
